MNXR95515: N-acetyllactosaminide beta-1,3-N-acetylglucosaminyltransferase, Golgi apparatus

Reaction: UDP (MNXM1102128) + Keratan sulfate II biosynthesis, precursor 3 (MNXM12012) = UDP-N-acetyl-alpha-D-glucosamine (MNXM1104529) + Keratan sulfate II biosynthesis, precursor 2 (MNXM12011)
Not balanced or not checked.
Compounds:
- UDP (MNXM1102128; chebi:58223), C9H11N2O12P2, charge -3, SMILES O=C1C=CN([C@@H]2O[C@H](COP(=O)([O-])OP(=O)([O-])[O-])[C@@H](O)[C@H]2O)C(=O)N1
- Keratan sulfate II biosynthesis, precursor 3 (MNXM12012; biggM:ksii_core2_pre3)
- UDP-N-acetyl-alpha-D-glucosamine (MNXM1104529; chebi:57705), C17H25N3O17P2, charge -2, SMILES CC(=O)N[C@H]1[C@@H](OP(=O)([O-])OP(=O)([O-])OC[C@H]2O[C@@H](N3C=CC(=O)NC3=O)[C@H](O)[C@@H]2O)O[C@H](CO)[C@@H](O)[C@@H]1O
- Keratan sulfate II biosynthesis, precursor 2 (MNXM12011; biggM:ksii_core2_pre2)

The same reaction in each source database:
- BiGG AG13T1g (N-acetyllactosaminide beta-1,3-N-acetylglucosaminyltransferase, Golgi apparatus): H+ + Keratan sulfate II biosynthesis, precursor 3 + UDP C9H11N2O12P2 = Keratan sulfate II biosynthesis, precursor 2 + UDP-N-acetyl-D-glucosamine
